Data on one enzyme class from the literature (BRENDA)
Natural substrates and products in Brucella anthropi: D-apionolactone + H2O -> D-apionate (the enzyme is involved in a catabolic pathway for D-apiose) [Carter 2018]
Substrates and products in Brucella anthropi: D-apionolactone + H2O -> D-apionate (D-apionolactone i.e. (3R,4R)-3,4-dihydroxy-4-(hydroxymethyl)oxolan-2-one) [Carter 2018]
Function in Brucella anthropi: physiological function (the enzyme is involved in a catabolic pathway for D-apiose) [Carter 2018]
Natural substrates and products in Brucella anthropi ATCC 49188: D-apionolactone + H2O -> D-apionate (the enzyme is involved in a catabolic pathway for D-apiose) [Carter 2018]
Substrates and products in Brucella anthropi ATCC 49188: D-apionolactone + H2O -> D-apionate (D-apionolactone i.e. (3R,4R)-3,4-dihydroxy-4-(hydroxymethyl)oxolan-2-one) [Carter 2018]

Enzyme: EC 3.1.1.115: D-apionolactonase.
MetaCyc pathways: D-apiose degradation II (to D-apionate)
Protein in Brucella anthropi: apnL (A6X3G3) [Carter 2018]
Names used in Brucella anthropi: apnL [Carter 2018]; D-apionate lactonase [Carter 2018]
Protein in Brucella anthropi ATCC 49188: apnL (A6X3G3) [Carter 2018]

References:
[Carter 2018] Carter, M.; Zhang, X.; Huang, H.; Bouvier, J.; Francisco, B.; Vetting, M.; Al-Obaidi, N.; Bonanno, J.; Ghosh, A.; Zallot, R.; Andersen, H.; Almo, S.; Gerlt, J. Functional assignment of multiple catabolic pathways for D-apiose article (2018), Nat. Chem. Biol., 14, 696-705 .